Organism: Nitrosospira multiformis (strain ATCC 25196 / NCIMB 11849 / C 71)

Member: tRNA (guanine-N(7)-)-methyltransferase, gene trmB (Nmul_A0069), UniProt Q2YCZ3, EC 2.1.1.33
  guanosine(46) in tRNA + S-adenosyl-L-methionine = N(7)-methylguanosine(46) in tRNA + S-adenosyl-L-homocysteine [RHEA:42708]
  Evidence for the pathway: by sequence model

Pathway: N(7)-methylguanine-tRNA biosynthesis (trna modification) in Nitrosospira multiformis (strain ATCC 25196 / NCIMB 11849 / C 71).
